Relations of Homo sapiens FBXW10B in Comparative Toxicogenomics Database, through Pathway Commons
Gene-to-gene relations here were derived automatically, often by joining two papers through a shared chemical. They need not mean that one gene acts on the other.

FBXW10B is affected by 17beta-estradiol [PMID 31614463]; 2,3,7,8-tetrachlorodibenzodioxine [PMID 26159488]; CGP 52608 [PMID 28238834]; S-(1,2-dichlorovinyl)-L-cysteine [PMID 35811015]; Zinc deficiency [PMID 18593933]; aristolochic acid A [PMID 33212167]; bisphenol A [PMID 31715268]; butanal [PMID 26079696]; cisplatin [PMID 27392435]; clothianidin [PMID 31626844]; endosulfan [PMID 26159488]; lipopolysaccharide [PMID 35811015]; pentanal [PMID 26079696]; phenethyl isothiocyanate [PMID 26678675]; phenobarbital [PMID 19084549]; silicon dioxide [PMID 25895662]; sodium arsenite [PMID 29301061, 34032870]; valproic acid [PMID 29154799].
FBXW10B is in a complex with RORA.